EC 4.2.3.132: neoabietadiene synthase

Class: Lyases (EC 4.-.-.-) > Carbon-oxygen lyases (EC 4.2.-.-) > Acting on phosphates (EC 4.2.3.-)
Reaction catalysed:
- (+)-copalyl diphosphate = neoabietadiene + diphosphate
Rhea reactions: (+)-copalyl diphosphate = neoabietadiene + diphosphate (RHEA:33987)
Comments:
- Isolated from Abies grandis (grand fir).
- This class I enzyme forms about equal proportions of abietadiene, levopimaradiene and neoabietadiene; see also EC 4.2.3.18 and EC 4.2.3.32.
- An X-ray study of this multifunctional enzyme showed that the class I activity is in the alpha domain, while EC 5.5.1.12 activity (a class II activity) is in the beta and gamma domains.
- In Pinus taeda (loblolly pine) the major product is levopimaradiene, with less abietadiene and neoabietadiene.
Cofactors recorded on its proteins: Mg(2+) (6), K(+) (1)
Pathways recorded on its proteins:
- Terpene metabolism; oleoresin biosynthesis (6)

Swiss-Prot proteins (6 in 5 organisms):
- Abies balsamea (Balsam fir) (Pinus balsamea): LAS (H8ZM70)
- Abies grandis (Grand fir) (Pinus grandis): AS (Q38710)
- Pinus banksiana (Jack pine) (Pinus divaricata): TPS-LAS1 (M4HXU6)
- Pinus contorta (Shore pine) (Lodgepole pine): TPS-LAS1 (M4HY05), TPS-LAS2 (M4HYC6)
- Pinus taeda (Loblolly pine): LPS (Q50EK2)
